Type: complex
Organism: Homo sapiens

Targets:
- [this complex] up-regulates Protein_acetylation (phenotype) (indirect). PMID 21351257

Regulator: NatC
Identifier: SIGNOR-C417
Members: NAA30, NAA35, NAA38